Pathway: phospholipid metabolism
Organism: Herminiimonas arsenicoxydans

Class: Lipid metabolism

Member: Phosphate acyltransferase, gene plsX (HEAR2078), UniProt A4G6T3, EC 2.3.1.274
  a fatty acyl-[ACP] + phosphate = an acyl phosphate + holo-[ACP] [RHEA:42292]
  Location: Cytoplasm
  Function: Catalyzes the reversible formation of acyl-phosphate (acyl-PO(4)) from acyl-[acyl-carrier-protein] (acyl-ACP). This enzyme utilizes acyl-ACP as fatty acyl donor, but not acyl-CoA.
  Evidence for the pathway: by sequence model
Member: Glycerol-3-phosphate acyltransferase, gene plsY (HEAR0424), UniProt A4G2A5, EC 2.3.1.275
  an acyl phosphate + sn-glycerol 3-phosphate = a 1-acyl-sn-glycero-3-phosphate + phosphate [RHEA:34075]
  Location: Cell inner membrane; Multi-pass membrane protein
  Function: Catalyzes the transfer of an acyl group from acyl-phosphate (acyl-PO(4)) to glycerol-3-phosphate (G3P) to form lysophosphatidic acid (LPA). This enzyme utilizes acyl-phosphate as fatty acyl donor, but not acyl-CoA or acyl-ACP.
  Evidence for the pathway: by sequence model
